Text mining of the figure suggests these Homo sapiens genes: CDK18, CDK5, CDK6, CDK8, CDK9, CDK19, CDK3, CDK16, CDK12, CDK7, CDK4, CDC25B, CDKL5, CDK11A, CDK10, CDK13, CDKL1, CDK11B, CDKL4, CDKL3, CDK15, CDK17, CDK14, CDK2, CDK1, CDK20, CDKL2

Caption: CDC25B activity on an unknown substrate changes G1 nucleus basalward movement during Interkinetic Nuclear Migration (INM), and also acts on the mode of division leading to increased neurogenesis. It remains to be determined whether a link exists between these two activities. In addition to this new pathway, the data obtained in mice and using the Tis21/Sox2 assay suggest that the activity of CDC25B on CDK might account for part of its activity on the mode of division and neurogenesis.
Paper: Neurogenic decisions require a cell cycle independent function of the CDC25B phosphatase. Frédéric Bonnet, et al. eLife. 2018;7:e32937. PMC6051746, F9
Pathway figure: CDC25B modes of action
